EC 1.4.1.26: 2,4-diaminopentanoate dehydrogenase (NAD+) (BRENDA)
Reaction: (2R,4S)-2,4-diaminopentanoate + H2O + NAD+ = (2R)-2-amino-4-oxopentanoate + NH3 + NADH + H+
Class: Oxidoreductases > Acting on the CH-NH2 group of donors > With NAD+ or NADP+ as acceptor
Synonyms: 2,4-DAPDH, 2,4-diaminopentanoate dehydrogenase, DAPDH, Fnod_1646
BRENDA pathways: ornithine metabolism
MetaCyc pathways: L-arginine degradation XIV (oxidative Stickland reaction)

Fukuyama, S.; Mihara, H.; Miyake, R.; Ueda, M.; Esaki, N.; Kurihara, T. Characterization of a thermostable 2,4-diaminopentanoate dehydrogenase from Fervidobacterium nodosum Rt17-B1 (2014), J. Biosci. Bioeng., 117, 551-556 .
Organisms: Fervidobacterium nodosum
Natural substrates and products: (2R,4S)-2,4-diaminopentanoate + H2O + NAD+ -> (2R)-2-amino-4-oxopentanoate + NH3 + NADH + H+; (2R,4S)-2,4-diaminopentanoate + H2O + NADP+ -> (2R)-2-amino-4-oxopentanoate + NH3 + NADPH + H+
Substrates and products: 2,5-diaminohexanoate + H2O + NAD+ -> 2-amino-5-oxohexanoate + NH3 + NADH + H+ (90fold less activity with 2,5-diaminohexanoate compared to (2R,4S)-2,4-diaminopentanoate)
Cofactors: NAD+ (the Km value for NAD+ is about 40 times lower than that for NADP+); NADP+; pyridoxal 5'-phosphate
Metals and ions: K+ and Mn2+ have no significant effect on the enzyme activity
Inhibitors (-): (2R, 4S)-2,4-diaminopentanoate (uncompetitive substrate inhibition); Ca2+ (85% residual activity at 0.5 mM); Co2+ (34% residual activity at 0.5 mM); Cu2+ (complete inhibition at 0.5 mM); D-alanine (enzymatic activity decreases to 71% of the positive control at 5 mM); D-Lysine (enzymatic activity decreases to 68% of the positive control at 5 mM); D-ornithine (uncompetitive inhibition, enzymatic activity decreases to 14% of the positive control at 5 mM); Fe2+ (84% residual activity at 0.5 mM); Mg2+ (65% residual activity at 0.5 mM); EDTA does not affect the enzyme activity; Ni2+ (2% residual activity at 0.5 mM); Zn2+ (2% residual activity at 0.5 mM)
Ki: 0.1 mM for D-ornithine (at pH 8.5 and 55°C)
KM: 0.05 mM for NAD+ (at pH 8.5 and 55°C); 0.2 mM for (2R,4S)-2,4-diaminopentanoate (with NAD+ as cosubstrate, at pH 8.5 and 55°C); 2 mM for NADP+ (at pH 8.5 and 55°C); 2 mM for 2,5-Diaminohexanoate (with NAD+ as cosubstrate, at pH 8.5 and 55°C)
kcat: 0.0006 s-1 for 2,5-Diaminohexanoate (with NAD+ as cosubstrate, at pH 8.5 and 55°C); 57 s-1 for NADP+ (at pH 8.5 and 55°C); 65 s-1 for NAD+ (at pH 8.5 and 55°C); 65 s-1 for (2R,4S)-2,4-diaminopentanoate (with NAD+ as cosubstrate, at pH 8.5 and 55°C)
kcat/KM: 0.0003 mM-1 s-1 for 2,5-Diaminohexanoate (with NAD+ as cosubstrate, at pH 8.5 and 55°C); 29 mM-1 s-1 for NADP+ (at pH 8.5 and 55°C); 330 mM-1 s-1 for (2R,4S)-2,4-diaminopentanoate (with NAD+ as cosubstrate, at pH 8.5 and 55°C); 1300 mM-1 s-1 for NAD+ (at pH 8.5 and 55°C)
Specific activity: 1 µmol/min/mg (with 2,5-diaminohexanoate as substrate, at pH 8.5 and 55°C); 92 µmol/min/mg (with (2R,4S)-2,4-diaminopentanoate as substrate, at pH 8.5 and 55°C)
Subunits: homodimer (2 * 38000, SDS-PAGE); homodimer (2 * 38000, calculated from amino acid sequence)
pH optimum: 9.5
pH range: 9-10 (the enzyme shows more than 70% of maximum activity in the pH range of 9.0-10.0)
Temperature optimum: 85 °C
Temperature range: 70-100 °C (more than 50% activity between 70 and 100°C)
Thermal stability: 90-100 °C (the half-denaturation time at 90°C and 100°C is 38 min and 2 min, respectively)
Cloning: expressed in Escherichia coli Rosetta (DE3) cells
Purification: His-Bind column chromatography
Names used: 2,4-DAPDH; 2,4-diaminopentanoate dehydrogenase; Fnod_1646